Organism: Homo sapiens

Subunits
POU domain, class 5, transcription factor 1 (POU5F1, UniProt Q01860). Transcription factor that binds to the octamer motif (5'-ATTTGCAT-3'). Forms a trimeric complex with SOX2 on DNA and controls the expression of a number of genes involved in embryonic development such as YES1, FGF4, UTF1 and ZFP206. Critical for early embryogenesis and for embryonic stem cell pluripotency.
Transcription factor SOX-2 (SOX2, UniProt P48431). Transcription factor that forms a trimeric complex with OCT4 on DNA and controls the expression of a number of genes involved in embryonic development such as YES1, FGF4, UTF1 and ZFP206 (By similarity). Critical for early embryogenesis and for embryonic stem cell pluripotency. May function as a switch in neuronal development. Downstream SRRT target that mediates the promotion of neural stem cell self-renewal (By similarity). Keeps neural cells undifferentiated by counteracting the activity of proneural proteins and suppresses neuronal differentiation (By similarity).

Enzyme or complex: OCT4-SOX2 DNA-protein complex